L-methionine biosynthesis via de novo pathway in Cupriavidus pinatubonensis (strain JMP 134 / LMG 1197) (Cupriavidus necator (strain JMP 134))

Class: Amino-acid biosynthesis

Sub-pathway: O-succinyl-L-homoserine from L-homoserine
Step 1 of 1: Homoserine O-succinyltransferase, gene metXS (Reut_A0186), UniProt Q476W5, EC 2.3.1.46
  L-homoserine + succinyl-CoA = O-succinyl-L-homoserine + CoA [RHEA:22008]
  Location: Cytoplasm
  Evidence for the pathway: by sequence model
